Genetic and nongenetic mechanisms of CRC resistance to cetuximab
The Roles of RAC1 and RAC1B in Colorectal Cancer and Their Potential Contribution to Cetuximab Resistance. Claudia C. Wahoski, et al. Cancers (Basel). 2024 Jul;16(13). PMC11240352, F1

Genetic and nongenetic mechanisms of CRC resistance to cetuximab. Briefly, genetic mechanisms of resistance include activating mutations in KRAS, BRAF, PI3K, and EGFR (red stars) and loss of function mutations in PTEN (purple star). These mutations in the EGFR signaling pathway lead to constitutive signal activation independent from EGFR activation, and this ultimately leads to increased cell proliferation and survival. Other resistance mechanisms include nongenetic modes of resistance, including the epithelial-to-mesenchymal transition through increased expression of EMT transcription factors like Snail and Zeb1, activation of parallel receptor tyrosine kinases (RTK), and altered EGFR trafficking. These mechanisms are discussed more in depth in Section 4.1, Section 4.2, Section 4.3, and Section 4.4. Other resistance mechanisms that are not as well studied but nonetheless play a role in cetuximab resistance include maintenance of cancer stem cells and altered cellular metabolism. Figure created in Biorender.com

Candidate Homo sapiens genes, from OCR of the figure and alias matching: EGFR, PTEN, BRAF, ZEB1, CDH1, HGF, IGF1R
